Drug: Lapuleucel-T (USAN)
KEGG drug D06610
Also called: APC 8024; Neuvenge (TN)

Properties:
Type: Cellular therapy product

Efficacy:
Antineoplastic, Receptor tyrosine kinase inhibitor

Targets:
ERBB2 (HER2, CD340)

Pathways of the targets:
ErbB signaling pathway (hsa04012)
Pathways in cancer (hsa05200)

Class:
Antineoplastic
DG01918  Tyrosine kinase inhibitor
DG01917  Receptor tyrosine kinase inhibitor
DG03158  HER2 inhibitor

Classification:
Drug groups > Antineoplastic > DG01918  Tyrosine kinase inhibitor > DG01917  Receptor tyrosine kinase inhibitor > DG03158  HER2 inhibitor
Target-based classification of drugs > Protein kinases > Receptor tyrosine kinases (RTK) > EGFR family > ERBB2 (HER2, CD340)

Comment:
Treatment of cancers over-expressing HER2/neu
Product is a specific active immunotherapeutic composed of antigen-loaded autologous antigen presenting cells designed to stimulate a T cell immune response specific for the tumor-associated antigen HER2/neu

Cross-references:
CAS: 845680-07-1
PubChem: 47208261
» Japanese version   » Back
